Malonyl-CoA biosynthesis in Erwinia tasmaniensis (strain DSM 17950 / CFBP 7177 / CIP 109463 / NCPPB 4357 / Et1/99)

Class: Lipid metabolism

Sub-pathway: malonyl-CoA from acetyl-CoA
Step 1 of 1: Acetyl-coenzyme A carboxylase carboxyl transferase subunit alpha, gene accA (ETA_09060), UniProt B2VHY2, EC 2.1.3.15
  N(6)-carboxybiotinyl-L-lysyl-[protein] + acetyl-CoA = N(6)-biotinyl-L-lysyl-[protein] + malonyl-CoA [RHEA:54728]
  Location: Cytoplasm
  Evidence for the pathway: by sequence model
Step 1 of 1: Acetyl-coenzyme A carboxylase carboxyl transferase subunit beta, gene accD (ETA_11730), UniProt B2VJ00, EC 2.1.3.15
  N(6)-carboxybiotinyl-L-lysyl-[protein] + acetyl-CoA = N(6)-biotinyl-L-lysyl-[protein] + malonyl-CoA [RHEA:54728]
  Cofactors: Zn(2+)
  Location: Cytoplasm
  Function: Component of the acetyl coenzyme A carboxylase (ACC) complex. Biotin carboxylase (BC) catalyzes the carboxylation of biotin on its carrier protein (BCCP) and then the CO(2) group is transferred by the transcarboxylase to acetyl-CoA to form malonyl-CoA.
  Evidence for the pathway: by sequence model
